Wnt7b promoting renal fibrosis in AAN
Renal tubular epithelial cell related partial epithelial-mesenchymal transition in AAⅠ induced renal fibrosis via Wnt7b/β-catenin signaling. Yi-Fan Wang, et al. Front Pharmacol. 2025;16(NA). PMC12106489, F7

Mechanism of Wnt7b promoting renal fibrosis in AAN. When PCTECs are exposed to AAⅠ, the expression level of the Wnt7b protein rises. Subsequently, it is secreted extracellularly and activated by porcupine O-acyltransferase (PORCN). Once activated, Wnt7b attaches to receptors on the cell membrane, thus triggering the Wnt/β-catenin signaling pathway. As a result, downstream proteins of this pathway are synthesized, ultimately promoting the epithelial-mesenchymal transition of PCTECs, which is associated with renal fibrosis

Text mining of the figure suggests these Homo sapiens genes: APC, WNT7B, PORCN, CTNNB1
